alkylresorcinol biosynthetic gene cluster (FunBGCs FBGC00673)

Organism: Fusarium scirpi CGMCC 3.3656
Core enzymes: HR-PKS, T3PKS

Genes, in cluster order
- fscA (WOA03494.1): polyketide synthase FscA
- fscB (WOA03495.1): type III polyketide synthase FscB
- fscC (WOA03496.1): cytochrome P450 monooxygenase FscC
- fscD (WOA03497.1): FAD-dependent halogenase FscD
- fscE (WOA03498.1): methyltransferase FscE
- fscF (WOA03499.1): transcription factor FscF
- fscG (WOA03500.1): ABC transporter FscG

References: doi:10.1016/j.cclet.2023.108968